Reaction: K252b = 2-deoxy-5-keto-dihydrostreptosyl-K252c
Not balanced or not checked.
Compounds:
- K252b (MNXM11931; metacycM:CPD-11889), C26H19N3O5, charge 0, SMILES C[C@]12OC(C[C@@]1(O)C(=O)O)N1C3=CC=CC=C3C3=C4C(=O)NCC4=C4C5=C(C=CC=C5)N2C4=C31
- 2-deoxy-5-keto-dihydrostreptosyl-K252c (MNXM9816; metacycM:CPD-11894), C26H21N3O5, charge 0, SMILES C[C@@H]1OC(N2C3=CC=CC=C3C3=C4C(=O)NCC4=C4C5=CC=CC=C5NC4=C32)C[C@@]1(O)C(=O)O

The same reaction in each source database:
- ModelSEED: 2-deoxy-5-keto-dihydrostreptosyl-K252c = 2 H+ + K-252b

Names: RXN-10927.c

Source identifiers: ModelSEED rxn21223
MetaNetX MNXR175868
